Pathway figure: Short Sleep Duration and Erectile Dysfunction: A Review of the Literature
Paper: Short Sleep Duration and Erectile Dysfunction: A Review of the Literature. Fuxun Zhang, et al. Nat Sci Sleep. 2022;14:1945-1961. PMC9621223, F2
Automatic matches of the figure's words to Homo sapiens gene names (unchecked): NPY, GC, RHOA
Automatic matches of the figure's words to Mus musculus gene names (unchecked): Npy, smc, Gc, Rhoa

Caption: Principal molecular mechanisms of penile erection, and possible targets by which short sleep duration impairing the erectile function.The molecular mechanisms of penile erection involve a balance of signaling between relaxation and contraction of CCSMC. Generally, the NOS-NO-cGMP signaling pathway is considered as the most important mechanism of penile erection, involving the PKG activation and decreased intracellular levels of calcium. On the contrary, penile flaccidity is mainly regulated by the NA, ET-1, and AngII signaling, involving increasing levels of intracellular calcium . Meanwhile, RhoA/ROCK signaling known as the calcium-sensitized pathway, and NA-ADRa1 signaling are crucial to regulate the chronic contraction of CCSMC. In all, ROCK deactivates the MLCP by phosphorylating MYPT1, or directly phosphorylates the MLC2, promoting the contraction of CCSMC. Additionally, the adenosine signaling pathway also has a role in the regulation of erectile function. In short, the short sleep duration might break the balance between the signaling pathways associated with penile erection and flaccidity, resulting in ED.
